Organism: Pseudomonas aeruginosa PAO1
Location: Cytoplasmic
Specific function: deaminase activity

Gene Ontology
Function: deaminase activity

Protein: conserved hypothetical protein (PA5339)